Pathway figure: Histone phosphorylation analysis of two main TCM syndromes of chronic fatigue syndrome
Paper: Histone phosphorylation analysis of two main TCM syndromes of chronic fatigue syndrome. Tingting Xu, et al. J Transl Med. 2026;24(NA). PMC12805731, F7
Automatic matches of the figure's words to Homo sapiens gene names (unchecked): ADAM17, NCSTN, HES1, HES5, HEY, NRARP, ITCH, NUMB

Caption: Notch signaling pathway
